EC 2.7.1.189: autoinducer-2 kinase (BRENDA) (part 2 of 2)

Expression:
- LsrR regulates the expression of both lsrACDBFG and lsrRK operons; Aggregatibacter actinomycetemcomitans [Torres-Escobar 2013]
- transcription of lsrK is not regulated by luxS or AI-2; Salmonella enterica subsp. enterica serovar Typhimurium [Taga 2003]
- down-regulated (glycerol-3-phosphate inhibits lsr operon transcription activation by cAMP-catabolite activator protein, CAP. Dihydroxyacetone phosphate represses lsr transcription by a cAMP-CAP-independent mechanism involving LsrR, the lsr operon repressor, dihydroxyacetone phosphate causes repression by an LsrR-dependent and catabolite repression-independent route); Escherichia coli [Xavier 2005]
- up-regulated (cAMP-catabolite activator protein (CAP)-dependent activation of the lsr transcription. A cAMP-CAP-independent mechanism of lsr activation involves LsrR, the lsr operon repressor); Escherichia coli [Xavier 2005]
- up-regulated (phosphorylated 4,5-dihydroxy-2,3-pentanedione (P-DPD) binds specifically to the repressor of the lsr operon, LsrR, consistent with P-DPD being the inducer of the lsr operon); Salmonella enterica [Xavier 2007]

Localisation:
- cytoplasm; Salmonella enterica subsp. enterica serovar Typhimurium [Taga 2003]
- intracellular; Escherichia coli [Zargar 2015, Ha 2018]

Source tissue:
- HPr, a phosphocarrier protein central to the sugar phosphotransferase system of Escherichia coli, copurifies with LsrK. LsrK activity is increased in the stationary phase; Escherichia coli [Ha 2018]

Variants:
- assembly of a capsule of biological polymers alginate and chitosan, with attached/encapsulated AI-2 processing kinase LsrK and provided substrate ATP, for the enzymatic alteration of AI-2 in culture fluids. The functionalized capsules, when introduced into populations of bacteria, alter the dynamics of the AI-2 bacterial communication, attenuating QS activated phenotypes. Method, overview; Escherichia coli [Rhoads 2018]
- construction of an in frame deletion of the lsrK gene, phenotype, overview; Salmonella enterica subsp. enterica serovar Typhimurium [Taga 2003]
- generation of chromosomal lsrK deletion (DELTAlsrK), or a chromosomal lsrRK double-deletion (DELTAlsrRK), the transcriptional activities of lsrR-P and lsrA-P do not differ significantly in the wild-type and lsrK-deficient backgrounds, while in the absence of LsrR, the transcriptional activity of both lsrR-P and lsrA-P is increased relative to that of the wild-type strain; Aggregatibacter actinomycetemcomitans [Torres-Escobar 2013]
- genomic deletion of gene lsrK. Genes lsrK and lsrR knockouts behave identically concerning the quantity and architecture of biofilms by affecting genes including flu and wza, small riboregulators respond to the QS regulators lsrR and lsrK, e.g. the sRNA cell division inhibitor DicF is induced by at least twofold in both lsrR and lsrK mutants. 117 and 32 genes are induced and repressed, respectively, by lsrK, transcriptosome analysis in enzyme mutants, overview; Escherichia coli [Li 2007]

Subunits:
- LsrK kinase has two domains: N-terminal domain of residues 13-260 (domain I) and C-terminal domain of residues 271-468 (domain II). These two domains form a prominent cleft at their interface including both the ATP and the substrate binding sites; Salmonella enterica subsp. enterica serovar Typhimurium [Medarametla 2018]
- x * 62900; Escherichia coli [Rhoads 2018]
- monomer (HisLsrK-HPr protein complex, crystal structure and gel filtration); Escherichia coli [Ha 2018]

pH optimum:
- 7.1-7.4 (assay at); Salmonella enterica subsp. enterica serovar Typhimurium [Gatta 2019]
- 7.4 (assay at); Salmonella enterica subsp. enterica serovar Typhimurium, Escherichia coli, Vibrio harveyi [Roy 2010b, Medarametla 2018]
- 7.5 (assay at); Salmonella enterica [Xavier 2007]

Temperature optimum:
- 22 °C (assay at room temperature); Salmonella enterica subsp. enterica serovar Typhimurium [Medarametla 2018, Gatta 2019]
- 37 °C (assay at); Salmonella enterica [Xavier 2007]

Crystal structure:
- purified recombinant LsrK/HPr complexes, i.e. selenomethionine-labeled His-tagged LsrK/HPr, His-tagged LsrK/HPr, His-tagged LsrK/HPr/ADP, and His-tagged LsrK/HPr/ATP, hanging drop vapor diffusion method, 15 mg/ml protein complex is mixed with reservoir buffer containing 15 to 20% v/v PEG 400, 0.1 M sodium phosphate-citrate, pH 4.2, and 0.2 M lithium sulfate, with or without addition of 5 mM MgCl2, and 5 mM ATP, or ADP, or ATPgammaS, X-ray diffraction structure determination and analysis at 2.7-3.2 A resolution; Escherichia coli [Ha 2018]

Cloning:
- gene lsrK; Escherichia coli [Li 2007]
- gene lsrK, encoded in the lsrKR operon where lsrK codes for an AI-2 kinase and lsrR encodes a repressor of the lsr operon, sequences important for the optimal transcription of lsrRK are located between -89 and -255 bp. LsrR regulates the expression of both lsrACDBFG and lsrRK operons. Transcription of the lsr locus is complex and may be driven by several promoters; Aggregatibacter actinomycetemcomitans [Torres-Escobar 2013]
- gene lsrK, overexpression in Escherichia coli strain LW12; Escherichia coli [Zargar 2015]
- gene lsrK, recombinant expression of C-terminally His6-tagged enzyme in Escherichia coli strain BL21; Salmonella enterica [Xavier 2007]
- gene lsrK, recombinant expression of N-terminally His-tagged enzyme as C-terminally glutamine-tagged LsrK-Gln and tyrosine-tagged LsrK-Tyr in Escherichia coli strain BL21(DE3); Escherichia coli [Rhoads 2018]
- gene lsrK, recombinant overexpresison of His-tagged enzyme in Escherichia coli strain MET1158; Salmonella enterica subsp. enterica serovar Typhimurium [Gatta 2019]
- gene lsrK, sequence comparisons, recombinant expression of N-terminally His6-tagged enzyme in Escherichia coli strain BL21(DE3); Escherichia coli [Ha 2018]

Purification:
- recombinant His-tagged enzyme from Escherichia coli strain MET1158 by nickel affinity chromatography, and desalting gel filtration; Salmonella enterica subsp. enterica serovar Typhimurium [Gatta 2019]
- recombinant His-tagged LsrK-Gln and LsrK-Tyr from Escherichia coli strain BL21(DE3) by nickel affinity chromatography and dialysis; Escherichia coli [Rhoads 2018]
- recombinant His6-tagged enzyme from Escherichia coli strain BL21 to homogeneity by nickel affinity chromatography and gel filtration; Salmonella enterica [Xavier 2007]
- recombinant His6-tagged enzyme from Escherichia coli strain BL21(DE3) by nickel affinity chromatography, dialysis, anion exchange chromatography, and gel filtration; Escherichia coli [Ha 2018]

Application:
- drug development (the enzyme is a target for inhibitor development to establish quorum-sensing inhibition, one of the most promising strategies to face the threat of bacterial resistance); Salmonella enterica subsp. enterica serovar Typhimurium [Gatta 2019]

Names used:
- AI-2 kinase; Escherichia coli, Aggregatibacter actinomycetemcomitans [Roy 2010a, Xavier 2005, Torres-Escobar 2013, Zargar 2015, Rhoads 2018]
- AI-2 kinase (UniProt); Escherichia coli [Ha 2018]
- AI-2 processing kinase; Escherichia coli [Rhoads 2018]
- Lsr kinase; Escherichia coli [Zargar 2015]
- lsrK; Escherichia coli, Salmonella enterica, Salmonella enterica subsp. enterica serovar Typhimurium, Vibrio harveyi, Aggregatibacter actinomycetemcomitans [Pereira 2012, Xavier 2007, Roy 2010a, Roy 2010b, Xavier 2005, Li 2007, Torres-Escobar 2013, Zargar 2015, Taga 2003, Ha 2018, Rhoads 2018, Medarametla 2018, Gatta 2019]
- LsrK kinase; Escherichia coli, Salmonella enterica, Salmonella enterica subsp. enterica serovar Typhimurium [Pereira 2012, Zhu 2013, Medarametla 2018]

References:
[Pereira 2012] Pereira, C.; Santos, A.; Bejerano-Sagie, M.; Correia, P.; Marques, J.; Xavier, K. Phosphoenolpyruvate phosphotransferase system regulates detection and processing of the quorum sensing signal autoinducer-2 (2012), Mol. Microbiol., 84, 93-104.
[Xavier 2007] Xavier, K.B.; Miller, S.T.; Lu, W.; Kim, J.H.; Rabinowitz, J.; Pelczer, I.; Semmelhack, M.F.; Bassler, B.L. Phosphorylation and processing of the quorum-sensing molecule autoinducer-2 in enteric bacteria (2007), ACS Chem. Biol., 2, 128-136.
[Roy 2010a] Roy, V.; Fernandes, R.; Tsao, C.Y.; Bentley, W.E. Cross species quorum quenching using a native AI-2 processing enzyme (2010), ACS Chem. Biol., 5, 223-232.
[Roy 2010b] Roy, V.; Smith, J.A.; Wang, J.; Stewart, J.E.; Bentley, W.E.; Sintim, H.O. Synthetic analogs tailor native AI-2 signaling across bacterial species (2010), J. Am. Chem. Soc., 132, 11141-11150.
[Zhu 2013] Zhu, J.; Hixon, M.S.; Globisch, D.; Kaufmann, G.F.; Janda, K.D. Mechanistic insights into the LsrK kinase required for autoinducer-2 quorum sensing activation (2013), J. Am. Chem. Soc., 135, 7827-7830.
[Xavier 2005] Xavier, K.B.; Bassler, B.L. Regulation of uptake and processing of the quorum-sensing autoinducer AI-2 in Escherichia coli (2005), J. Bacteriol., 187, 238-248.
[Li 2007] Li, J.; Attila, C.; Wang, L.; Wood, T.K.; Valdes, J.J.; Bentley, W.E. Quorum sensing in Escherichia coli is signaled by AI-2/LsrR: effects on small RNA and biofilm architecture (2007), J. Bacteriol., 189, 6011-6020.
[Torres-Escobar 2013] Torres-Escobar, A.; Juarez-Rodriguez, M.D.; Lamont, R.J.; Demuth, D.R. Transcriptional regulation of Aggregatibacter actinomycetemcomitans lsrACDBFG and lsrRK operons and their role in biofilm formation (2013), J. Bacteriol., 195, 56-65.
[Zargar 2015] Zargar, A.; Quan, D.N.; Emamian, M.; Tsao, C.Y.; Wu, H.C.; Virgile, C.R.; Bentley, W.E. Rational design of controller cells to manipulate protein and phenotype expression (2015), Metab. Eng., 30, 61-68.
[Taga 2003] Taga, M.E.; Miller, S.T.; Bassler, B.L. Lsr-mediated transport and processing of AI-2 in Salmonella typhimurium (2003), Mol. Microbiol., 50, 1411-1427.
[Ha 2018] Ha, J.H.; Hauk, P.; Cho, K.; Eo, Y.; Ma, X.; Stephens, K.; Cha, S.; Jeong, M.; Suh, J.Y.; Sintim, H.O.; Bentley, W.E.; Ryu, K.S. Evidence of link between quorum sensing and sugar metabolism in Escherichia coli revealed via cocrystal structures of LsrK and HPr (2018), Sci. Adv., 4, eaar7063 .
[Rhoads 2018] Rhoads, M.K.; Hauk, P.; Terrell, J.; Tsao, C.Y.; Oh, H.; Raghavan, S.R.; Mansy, S.S.; Payne, G.F.; Bentley, W.E. Incorporating LsrK AI-2 quorum quenching capability in a functionalized biopolymer capsule (2018), Biotechnol. Bioeng., 115, 278-289 .
[Medarametla 2018] Medarametla, P.; Gatta, V.; Kajander, T.; Laitinen, T.; Tammela, P.; Poso, A. Structure-based virtual screening of LsrK kinase inhibitors to target quorum sensing (2018), ChemMedChem, 13, 2400-2407 .
[Gatta 2019] Gatta, V.; Ilina, P.; Porter, A.; McElroy, S.; Tammela, P. Targeting quorum sensing high-throughput screening to identify novel LsrK inhibitors (2019), Int. J. Mol. Sci., 20, 3112 .